ornithine aminotransferase (EC 2.6.1.13): catalytic mechanism

Ornithine aminotransferase catalyses the conversion of L-ornithine and a 2-oxo acid to L-glutamate 5-semialdehyde and an L-amino acid. This enzyme is found in low-GC bacteria, where it is responsible for the fourth step in arginine biosynthesis, and in the mitochondrial matrix of eukaryotes, where it controls L-ornithine levels in tissues. In human hereditary ornithine aminotransferase deficiency, the elevated levels of intraocular concentrations of ornithine are responsible for gyrate atrophy, which affects the CNS and peripheral nervous system [PMID:12221166].
Reference protein: Ornithine aminotransferase, mitochondrial, OAT (P04181) of Homo sapiens (Human)
Reaction: 2-oxo monocarboxylic acid anion (CHEBI:35179) + L-ornithinium(1+) (CHEBI:46911) => L-glutamic 5-semialdehyde zwitterion (CHEBI:58066) + L-alpha-amino acid zwitterion (CHEBI:59869)

Catalytic residues:
- Asp263 (Asp263 in PDB 2oat chain A, CATH 3.40.640.10): electrostatic stabiliser
- Phe177 (Phe177 in PDB 2oat chain A, CATH 3.40.640.10): steric role
- Lys292 (Lys292 in PDB 2oat chain A, CATH 3.40.640.10): covalent catalysis, proton shuttle (general acid/base)

Mechanism proposal 1 (rating 3 of 3): This PLP-dependent reaction proceeds via a ping-pong mechanism that requires two half-reactions to complete one cycle of transamination. In the first half-reaction the catalytic lysine is displaced from the PLP-cofactor by the ornithine substrate. This substrate is then deamminated to form the L-glutamate-gamma-semialdehyde. In the second half-reaction, the 2-oxoglutarate enters the active site and attacks the amminated PLP cofactor. The final glutamate product is then displaced from PLP to re-form the active site.
Step 1. 
References: Peripheral nervous system in gyrate atrophy of the choroid and retina with hyperornithinemia. (PMID:12221166); Crystal structure of human recombinant ornithine aminotransferase. (PMID:9514741); Determinants of substrate specificity in omega-aminotransferases. (PMID:16096275); Ornithine aminotransferase versus GABA aminotransferase: implications for the design of new anticancer drugs. (PMID:25145640); Crystal structure of human ornithine aminotransferase complexed with the highly specific and potent inhibitor 5-fluoromethylornithine1 (PMID:9878407)
